mmu-miR-350-3p
Mus musculus, miRTarBase

Content: experimentally tested microRNA to target interactions; genes are those of the organism named

Weak evidence from HITS-CLIP, PMID 19536157 (2):
Wdcp Tet1

Weak evidence from HITS-CLIP, PMID 21258322 (15):
- Arnt (aryl hydrocarbon receptor nuclear translocator)
- Cercam (cerebral endothelial cell adhesion molecule)
- Cnnm3 (cyclin M3)
- Ifnar1 (interferon (alpha and beta) receptor 1)
- Iqcj (IQ motif containing J)
- Larp1 (La ribonucleoprotein 1, translational regulator)
- Lars2 (leucyl-tRNA synthetase, mitochondrial)
- Polr1e (polymerase (RNA) I polypeptide E)
- Rbm41 (RNA binding motif protein 41)
- Ric3 (RIC3 acetylcholine receptor chaperone)
- Slc1a7 (solute carrier family 1 (glutamate transporter), member 7)
- Ube2j2 (ubiquitin-conjugating enzyme E2J 2)
- Ubxn2a (UBX domain protein 2A)
- Usp45 (ubiquitin specific petidase 45)
- Utp23 (UTP23 small subunit processome component)

Weak evidence from HITS-CLIP, PMID 23142080 (1):
Cbfa2t3

Weak evidence from HITS-CLIP, PMID 23597149 (1):
Ehf

Weak evidence from HITS-CLIP, PMID 25083871 (7):
Cd70, Elp4, Pole4, Prkaa1, Skor1, Tsga10, Zbtb6
